N(6)-methyl-AMP is an inhibitor of AMP-activated protein kinase (Human).
Organism: Homo sapiens
Type: Gene Ontology causal activity model
Gene products: ADK, METTL3, PRKAA1, TSC2, XRN1

Activities in causal order:
1. mRNA m(6)A methyltransferase activity, enabled by METTL3 [direct assay: PMID 27373337, PMID 27627798]
   part of: mRNA modification [PMID 27373337, PMID 27627798]
   provides input for step 2 (XRN1 5'-3' RNA exonuclease activity) [direct assay: PMID 27373337, PMID 27627798]

2. 5'-3' RNA exonuclease activity, enabled by XRN1 [direct assay: PMID 33472058]
   output: N(6)-methyladenosine (located in cytosol) [PMID 33472058]
   part of: mRNA catabolic process [PMID 33472058]

3. adenosine kinase activity, enabled by ADK [direct assay: PMID 40840445]
   N(6)-methyladenosine (located in cytosol) => N(6)-methyl-AMP(2-) (located in cytosol) [PMID 40840445]
   occurs in: cytosol [PMID 8577746]
   part of: toxic metabolite repair [PMID 40840445]

4. AMP-activated protein kinase activity, enabled by PRKAA1 [direct assay: PMID 14651849]
   input: TSC2 [PMID 14651849]
   part of: negative regulation of TORC1 signaling (part of cellular response to glucose starvation) [PMID 14651849]
   small-molecule inhibitor (-): N(6)-methyl-AMP(2-) (located in cytosol)